# 1-acyl-sn-glycero-3-phosphate

SwissLipids class SLM:000000333.
Abbreviation: LPA
Synonyms: Lysophosphatidate
Parent class: 1-acylglycero-3-phosphate
Formula: C4H6O7PR
SMILES: O[C@H](COC([*])=O)COP([O-])([O-])=O
ChEBI: CHEBI:57970
Lipid structures in the class: 84
PMIDs: 10617610, 10685032, 14634025, 15152008, 15939762, 16864775, 17890783, 18772128, 19075029, 19318427, 8663293, 9603941

H+ + 1-acylglycerone 3-phosphate + NADPH => 1-acyl-sn-glycero-3-phosphate + NADP+ (RHEA:33376), catalysed by AYR1 (Saccharomyces cerevisiae S288c)
1-acyl-sn-glycero-3-phosphate + H2O => 1-acyl-sn-glycerol + phosphate (RHEA:33156), catalysed by LPP1 (Saccharomyces cerevisiae S288c), Ppap2a (Rattus norvegicus)
1-acyl-sn-glycero-3-phosphate + Fatty acyl-CoA => CoA + 1,2-diacyl-sn-glycero-3-phosphate (RHEA:19710), catalysed by ALE1 (Saccharomyces cerevisiae S288c), AGPAT2 (Homo sapiens), MBOAT2 (Homo sapiens)
1-acyl-sn-glycero-3-phosphate + (9Z)-octadecenoyl-CoA => 1-acyl-2-(9Z-octadecenoyl)-sn-glycero-3-phosphate + CoA (RHEA:37428), catalysed by Lclat1 (Mus musculus)
hexadecanoyl-CoA + 1-acyl-sn-glycero-3-phosphate => 1-acyl-2-hexadecanoyl-sn-glycero-3-phosphate + CoA (RHEA:33316), catalysed by Lpcat1 (Rattus norvegicus)
ATP + 1-acyl-sn-glycerol => H+ + ADP + 1-acyl-sn-glycero-3-phosphate (RHEA:33748), catalysed by AGK (Homo sapiens)
1 N-acyl-1-acyl-sn-glycero-3-phosphoethanolamine + 1 H2O => 1 H+ + 1 1-acyl-sn-glycero-3-phosphate + 1 N-acylethanolamines (RHEA:53165), catalysed by Napepld (Mus musculus)
Proteins acting on it or on its members in Saccharomyces cerevisiae (strain ATCC 204508 / S288c) (Baker's yeast): AYR1 (NADPH-dependent 1-acyldihydroxyacetone phosphate reductase), LPP1 (Lipid phosphate phosphatase 1), ALE1 (Lysophospholipid acyltransferase)
Proteins acting on it or on its members in Homo sapiens (Human): AGPAT2 (1-acyl-sn-glycerol-3-phosphate acyltransferase beta), MBOAT2 (Membrane-bound glycerophospholipid O-acyltransferase 2), AGK (Acylglycerol kinase, mitochondrial)
Proteins acting on it or on its members in Mus musculus (Mouse): Lclat1 (Lysocardiolipin acyltransferase 1), Napepld (N-acyl-phosphatidylethanolamine-hydrolyzing phospholipase D)
Proteins acting on it or on its members in Rattus norvegicus (Rat): Lpcat1 (Lysophosphatidylcholine acyltransferase 1), Plpp1 (Phospholipid phosphatase 1)